EC 2.3.1.5: arylamine N-acetyltransferase (BRENDA) (part 5 of 10)
Reaction: acetyl-CoA + an arylamine = CoA + an N-acetylarylamine

Walraven, J.M.; Doll, M.A.; Hein, D.W. Identification and characterization of functional rat arylamine N-acetyltransferase 3: comparisons with rat arylamine N-acetyltransferases 1 and 2 (2006), J. Pharmacol. Exp. Ther., 319, 369-375.
Organisms: Rattus norvegicus
Protein: Nat3 (Q80SX3) (isozyme Nat3; inbred strains F344, WKY, and SPRD, isozymes Nat1, Nat2, and Nat3)
Natural substrates and products: acetyl-CoA + an arylamine -> CoA + an N-acetylarylamine
Substrates and products: acetyl-CoA + 2-aminofluorene -> CoA + 2-acetylaminofluorene; acetyl-CoA + 3,5-dimethylaniline -> CoA + N-acetyl-3,5-dimethylaniline; acetyl-CoA + 3-ethylaniline -> CoA + N-acetyl-3-ethylaniline; acetyl-CoA + 4,4'-methylenebis(2-chloroaniline) -> CoA + N-acetyl-4,4'-methylenebis(2-chloroaniline); acetyl-CoA + 4,4'-methylenedianiline -> CoA + N-acetyl-4,4'-methylenedianiline; acetyl-CoA + 4-aminobiphenyl -> CoA + 4-acetylaminobiphenyl; acetyl-CoA + 5-aminosalicylic acid -> CoA + 5-acetylaminosalicylic acid; acetyl-CoA + N-hydroxy-4-aminobiphenyl -> N-hydroxy-O-acetyl-4-aminobiphenyl + CoA (O-acetylation activity); substrate specificities of isozymes Nat1-Nat3, overview
KM: 0.0058 mM for 4-aminobiphenyl (recombinant isozyme Nat1); 0.018 mM for 4-aminobiphenyl (recombinant isozyme Nat3); 0.033 mM for 2-Aminofluorene (recombinant isozyme Nat3); 0.037 mM for 2-Aminofluorene (recombinant isozyme Nat1); 0.058 mM for N-Hydroxy-4-aminobiphenyl (recombinant isozyme Nat1); 0.062 mM for N-Hydroxy-4-aminobiphenyl (recombinant isozyme Nat3); 0.568 mM for 2-Aminofluorene (recombinant isozyme Nat2); 1.57 mM for 4-aminobiphenyl (recombinant isozyme Nat2); 3.3 mM for N-Hydroxy-4-aminobiphenyl (recombinant isozyme Nat2)
Specific activity: substrate specificities of isozymes Nat1-Nat3
Subunits: x * 33500, recombinant isozyme Nat3, SDS-PAGE
Molecular weight: 33500 Da (x * 33500, recombinant isozyme Nat3, SDS-PAGE)
Thermal stability: 50 °C (recombinant isozyme Nat1 is completely stable for 120 min, recombinant isozyme Nat3 loses most activity within 80 min, recombinant isozyme Nat2 is almost inactivated within 5 min)
Cloning: gene nat3, DNA and amino acid sequence determination and analysis, functional expression of genes nat1, nat2, and nat3 in Escherichia coli strain JM105
Names used: NAT

Loehle, J.A.; Cornish, V.; Wakefield, L.; Doll, M.A.; Neale, J.R.; Zang, Y.; Sim, E.; Hein, D.W. N-acetyltransferase (Nat) 1 and 2 expression in Nat2 knockout mice (2006), J. Pharmacol. Exp. Ther., 319, 724-728.
Organisms: Mus musculus
Protein: Nat1 (P50294), Nat2 (P50295) (Nat1 (P50294): isozyme NAT1; male mice, isozyme NAT1; Nat2 (P50295): isozyme NAT2; male mice, isozyme NAT2)
Natural substrates and products: acetyl-CoA + 4-aminobiphenyl -> N-acetyl-4-aminobiphenyl + CoA (substrate of isozyme NAT2 in liver cytosol); acetyl-CoA + an arylamine -> CoA + an N-acetylarylamine; acetyl-CoA + N-hydroxy-4-aminobiphenyl -> N-acetyl-N-hydroxy-4-aminobiphenyl + CoA (substrate of isozyme NAT2 in liver cytosol); the isozymes catalyze the N-acetylation of aromatic amine and hydrazine drugs and carcinogens, after N-hydroxylation, they also catalyze the metabolic activation of N-hydroxy-arylamines via O-acetylation
Substrates and products: acetyl-CoA + 4-aminobenzoic acid -> CoA + N-acetyl-4-aminobenzoic acid; acetyl-CoA + 4-aminobiphenyl -> N-acetyl-4-aminobiphenyl + CoA (substrate of isozyme NAT2); acetyl-CoA + isoniazid -> CoA + an N-acetylisoniazid; acetyl-CoA + N-hydroxy-4-aminobiphenyl -> N-hydroxy-O-acetyl-4-aminobiphenyl + CoA (substrate of isozyme NAT2, O-acetylation activity of NAT2)
Cofactors: acetyl-CoA
Localisation: cytosol
Source tissue: bladder; gut; liver; broad tissue distribution of isozyme NAT1, tissue-specific expression analysis of isozyme NAT1; broad tissue distribution of isozyme NAT2, tissue-specific expression analysis of isozymes NAT2; pancreas; prostate gland
Variants: construction of NAT2 knockout mice, phenotype, overview
pH optimum: 7.4 (assay at)
Temperature optimum: 37 °C (assay at)
Cloning: tissue-specific expression analysis of isozyme NAT1; tissue-specific expression analysis of isozyme NAT2
Names used: NAT

Savulescu, M.R.; Mushtaq, A.; Josephy, P.D. Screening and characterizing human NAT2 variants (2005), Methods Enzymol., 400, 192-215.
Organisms: Homo sapiens
Protein: NAT2 (P11245) (isozyme NAT2; isozyme NAT2)
Natural substrates and products: acetyl-CoA + 2-aminofluorene -> CoA + 2-acetylaminofluorene; NAT plays a key role in the metabolic activation of aromatic amine and nitroaromatic mutagens to electrophilic reactive intermediates
Substrates and products: acetyl-CoA + 2-aminofluorene -> CoA + 2-acetylaminofluorene (interactions and substrate binding structure, overview)
Cofactors: acetyl-CoA
Specific activity: activity of recombinant wild-type and mutant NAT2, overview
Variants: E8G (site-directed mutagenesis, the NAT2 mutant shows reduced activity compared to the wild-type enzyme); F192Y (site-directed mutagenesis, the NAT2 mutant shows highly reduced activity compared to the wild-type enzyme); H43R (site-directed mutagenesis, the NAT2 mutant shows reduced activity compared to the wild-type enzyme); I32V (site-directed mutagenesis, the NAT2 mutant shows reduced activity compared to the wild-type enzyme); K13R (site-directed mutagenesis, the NAT2 mutant shows reduced activity compared to the wild-type enzyme); K141E (site-directed mutagenesis, the NAT2 mutant shows reduced activity compared to the wild-type enzyme); L239F (site-directed mutagenesis, the NAT2 mutant shows reduced activity compared to the wild-type enzyme); L69P (site-directed mutagenesis, the NAT2 mutant shows highly reduced activity compared to the wild-type enzyme); L74P (site-directed mutagenesis, the NAT2 mutant shows reduced activity compared to the wild-type enzyme); NAT2 random mutagenesis, developement of a system in which the activation of mutagens by recombinant human NAT 2, expressed in Escherichia coli, can be detected by the appearance of LacZ revertants, screening for variants of the human NAT2 sequence with altered activity, detailed overview; Q133R (site-directed mutagenesis, the NAT2 mutant shows reduced activity compared to the wild-type enzyme); S102C (site-directed mutagenesis, the NAT2 mutant shows reduced activity compared to the wild-type enzyme); T250P (site-directed mutagenesis, the NAT2 mutant shows reduced activity compared to the wild-type enzyme); Y190C (site-directed mutagenesis, the NAT2 mutant shows highly reduced activity compared to the wild-type enzyme); Y190F (site-directed mutagenesis, the NAT2 mutant shows reduced activity compared to the wild-type enzyme)
Subunits: modeling and analysis of the three-dimensional structures of human NAT enzymes, overview, sequence and structure comparisons, NAT2 model structure possesses three structural domains
Temperature optimum: 37 °C (assay at)
Cloning: isozyme NAT2, expression in Escherichia coli strain DJ2002
Names used: NAT

Dupret, J.M.; Dairou, J.; Atmane, N.; Rodrigues-Lima, F. Inactivation of human arylamine N-acetyltransferase 1 by hydrogen peroxide and peroxynitrite (2005), Methods Enzymol., 400, 215-229.
Organisms: Homo sapiens
Protein: NAT2 (P11245), NAT1 (P18440) (NAT2 (P11245): isozyme NAT2; isozyme NAT2; NAT1 (P18440): isozyme NAT1; isozyme NAT1)
Natural substrates and products: acetyl-CoA + an arylamine -> CoA + an N-acetylarylamine (NATs are xenobiotic metabolizing enzymes responsible for the acetylation of many arylamine and heterocyclic amines, they therefore play an important role in the detoxification and activation of numerous drugs and carcinogens, regulation, overview)
Substrates and products: 4-nitrophenyl acetate + 5-aminosalicylic acid -> 4-nitrophenol + 5-acetylaminosalicylic acid; acetyl-CoA + 4-dimethylaminobenzaldehyde -> CoA + 5-acetyl-4-dimethylaminobenzaldehyde; acetyl-CoA + 5-aminosalicylic acid -> CoA + 5-acetylaminosalicylic acid; acetyl-CoA + an arylamine -> CoA + an N-acetylarylamine
Cofactors: acetyl-CoA
Inhibitors (-): hydrogen peroxide (inactivates isozyme NAT1, in vivo effect, overview); peroxynitrite (inactivates isozyme NAT1, in vivo effect, overview)
Ki: inactivation kinetics of NAT1 by oxidants, overview
Source tissue: intestine (isozyme NAT2 mainly); liver (isozyme NAT2 mainly); MCF-7 cell (mammary carcinoma cell line, NAT1); isozyme NAT1 shows a broad tissue distribution
pH optimum: 7.5 (assay at)
Temperature optimum: 37 °C (assay at)
Cloning: expression of His-tagged isozyme NAT1 in Escherichia coli strain BL21(DE3)
Purification: recombinant His-tagged isozyme NAT1 from Escherichia coli strain BL21(DE3) by nickel affinity chromatography
Names used: NAT

Anderton, M.C.; Bhakta, S.; Besra, G.S.; Jeavons, P.; Eltis, L.D.; Sim, E. Characterization of the putative operon containing arylamine N-acetyltransferase (nat) in Mycobacterium bovis BCG (2006), Mol. Microbiol., 59, 181-192.
Organisms: Mycobacterium tuberculosis variant bovis
Protein: gene nat
Natural substrates and products: acetyl-CoA + an arylamine -> CoA + an N-acetylarylamine
Cofactors: acetyl-CoA
Inhibitors (-): 2,3-Dihydroxybiphenyl (the growth of strain BCG is retarded when the cultures are incubated either in the presence of 2,3-dihydroxybiphenyl on both solid and liquid media); 3-chlorocatechol (the growth of strain BCG is retarded when the cultures are incubated either in the presence of 3-chlorocatechol on both solid and liquid media)
Variants: deletion of the nat gene causes an extended lag phase in strain BCG and a cell morphology associated with an altered pattern of cell wall mycolates, overview
pH optimum: 7.5 (assay at)
Cloning: gene nat encoded in the nat operon, DNA and amio acid sequence determination and analysis, genetic structure, promoter consensus sequences, during in vitro growth all the genes in the putative nat operon are expressed, overview
Names used: NAT

Geylan-Su, Y.S.; Isgoer, B.; Coban, T.; Kapucuoglu, N.; Aydintug, S.; Iscan, M.; Iscan, M.; Gueray, T. Comparison of NAT1, NAT2 and GSTT2-2 activities in normal and neoplastic human breast tissues (2006), Neoplasma, 53, 73-78.
Organisms: Homo sapiens
Protein: NAT2 (P11245), NAT1 (P18440) (NAT2 (P11245): isozyme NAT2; isozyme NAT2; NAT1 (P18440): isozyme NAT1; isozyme NAT1)
Natural substrates and products: isozyme NAT1 is not increased in breast tumors compared to healthy tissue, the grade of malignancy is positively related with NAT1; isozyme NAT2 is increased in breast tumors compared to healthy tissue, the grade of malignancy is negatively associated with NAT2
Specific activity: isozyme activities in healthy and tumor breast tissue, overview
Source tissue: breast (healthy and neoplastic tissue); breast cancer cell (patients with ductal carcinoma)
pH optimum: 7.5 (assay at)
Names used: NAT

Barker, D.F.; Husain, A.; Neale, J.R.; Martini, B.D.; Zhang, X.; Doll, M.A.; States, J.C.; Hein, D.W. Functional properties of an alternative, tissue-specific promoter for human arylamine N-acetyltransferase 1 (2006), Pharmacogenet. Genomics, 16, 515-525.
Organisms: Homo sapiens
Natural substrates and products: variable expression of isozyme NAT1 due to genetic polymorphism, gene regulation or environmental influences is associated with individual susceptibility to various cancers, overview
Source tissue: Hep-G2 cell (the hepatoma-derived cell line expresses a high level of P3 mRNA with the same spliced structure and start site pattern as found in normal tissues); kidney (high activity of isozyme NAT1); liver (high activity of isozyme NAT1); lung (high activity of isozyme NAT1); isozyme NAT1 tissue-specific expression, analysis, overview; trachea (high activity of isozyme NAT1)
Variants: variable expression of isozyme NAT1 due to genetic polymorphism, gene regulation or environmental influences is associated with individual susceptibility to various cancers, overview
Cloning: NAT1, DNA and amino acid sequence determination and analysis, exon composition, expression analysis, identification of an alternative NAT1 promoter lying 51.5 kb upstream of the NAT1 ORF, all NAT1 P3 mRNAs included 5'-untranslated region internal exons of 61 and 175 nucleotides in addition to the 79 nucleotide 5'-untranslated region exon present in P1 mRNA CAP-dependent amplification of 50-P3 mRNA termini defined an 84 base pair transcription start region in which most start sites are centrally clustered, overview
Names used: NAT

Kukongviriyapan, V.; Phromsopha, N.; Tassaneeyakul, W.; Kukongviriyapan, U.; Sripa, B.; Hahnvajanawong, V.; Bhudhisawasdi, V. Inhibitory effects of polyphenolic compounds on human arylamine N-acetyltransferase 1 and 2 (2006), Xenobiotica, 36, 15-28.
Organisms: Homo sapiens
Protein: NAT2 (P11245), NAT1 (P18440) (NAT2 (P11245): isozyme NAT2; isozyme NAT2; NAT1 (P18440): isozyme NAT1; isozyme NAT1)
Natural substrates and products: acetyl-CoA + an arylamine -> CoA + an N-acetylarylamine (NATs are important enzymes involved in the metabolic activation of aromatic and heterocyclic amines)
Substrates and products: acetyl-CoA + 4-aminobenzoic acid -> CoA + N-acetyl-4-aminobenzoic acid (isozyme NAT1); acetyl-CoA + an arylamine -> CoA + an N-acetylarylamine; acetyl-CoA + sulfamethazine -> CoA + N-acetyl-sulfamethazine (isozyme NAT2)
Cofactors: acetyl-CoA
Activators (+): glycyrrhizic acid (slightly activates isozyme NAT1)
Inhibitors (-): (-)-epigallocatechin-3-O-gallate (EGCG, non-competitive); caffeic acid (non-competitive); curcumin (non-competitive); esculetin; ferulic acid; gallic acid; genistein; kaemferol (non-competitive; non-competitive); inhibitory potency of flavonoids on isozyme NAT1, no inhibition by curcumin, silymarin, and scopoletin, overview; inhibitory potency of flavonoids on isozyme NAT2, no inhibition by ()epigallocatechin gallate, gallic acid, caffeic acid, and ferulic acid, overview; quercetin (non-competitive; non-competitive); scopoletin; silymarin; taxifolin
Ki: inhibition kinetics, isozyme NAT1; inhibition kinetics, isozyme NAT2; 0.01 mM for quercetin (isozyme NAT2); 0.0486 mM for quercetin (isozyme NAT1)
KM: kinetics
Localisation: cytosol (isozyme NAT1); cytosol (isozyme NAT2)
Source tissue: cholangiocarcinoma cell (isozyme NAT1); KMBC cell (a cholangiocarcinoma cell line, isozyme NAT1); liver (isozyme NAT1); liver (isozyme NAT2); no isozyme NAT2 activity in cholangiocarcinoma cells
pH optimum: 7.5 (assay at)
Temperature optimum: 37 °C (assay at)
Purification: native enzyme partially by subcellular fractionation
Application: drug development (inhibitors of NAT enzymes may be valuable as chemopreventive agents)
Names used: NAT

Wenzel, C.Q.; Daniels, C.; Keates, R.A.; Brewer, D.; Lam, J.S. Evidence that WbpD is an N-acetyltransferase belonging to the hexapeptide acyltransferase superfamily and an important protein for O-antigen biosynthesis in Pseudomonas aeruginosa PAO1 (2005), Mol. Microbiol., 57, 1288-1303.
Organisms: Pseudomonas aeruginosa
Protein: serotype O5, gene wbpD
Natural substrates and products: acetyl-CoA + UDP-2-acetamido-3-amino-2,3-dideoxy-D-glucuronic acid -> CoA + UDP-2,3-diacetamido-2,3-dideoxy-D-glucuronic acid (WbpD is a putative 3-N-acetyltransferase that has been implicated in the biosynthesis of UDP-2,3-diacetamido-2,3-dideoxy-D-mannuronic acid, a precursor for the D-Man(2NAc3NAc)A residues in the B-band O antigen of Pseudomonas aeruginosa, the enzyme is involved in the catalysis of the fourth step by acting as an UDP-2-acetamido-3-amino-2,3-dideoxy-D-glucuronic acid 3-N-acetyltransferase)
Substrates and products: acetyl-CoA + UDP-2-acetamido-3-amino-2,3-dideoxy-D-glucuronic acid -> CoA + UDP-2,3-diacetamido-2,3-dideoxy-D-glucuronic acid (WbpD utilizes a direct-transfer reaction mechanism)
Cofactors: acetyl-CoA (Glu60 and especially Lys136 play important roles in acetyl-CoA binding)
Variants: K136A (site-directed mutagenesis, the mutant can only partially complement the wbpD knockout mutant strain, and shows also reduced stabilizing effects of acetyl-CoA on the mutant enzyme, while a K136R mutation shows no discernible effect on complementation of the wbpD mutant or the stabilizing effects of acetyl-CoA on the purified mutant protein); K136R (site-directed mutagenesis, partial complementation of the knockout mutant strain); K58A (site-directed mutagenesis, complete complementation of the knockout mutant strain to wild-type levels); K58R (site-directed mutagenesis, complete complementation of the knockout mutant strain to wild-type levels); construction of a chromosomal knockout mutant of wbpD is incapable of producing either long-chain B-band O antigen, with 2 or more repeating units, or semi-rough LPS, i.e. lipid A-core + one repeat, adding wbpD in trans restores LPS production to the wild-type level, overview; Q60A (site-directed mutagenesis, partial complementation of the knockout mutant strain); Q60N (site-directed mutagenesis, partial complementation of the knockout mutant strain)
Subunits: WbpD contains a left-handed beta-helical structure, secondary, tertiary, and quarternary structure determination by Far-UV circular dichroism spectroscopy analysis and crystal structure analysis, structure-based modeling, overview; trimer (3 * 22736, sequence calculation, 3 * 23000, recombinant His-tagged enzyme, SDS-PAGE)
Molecular weight: 22736 Da (3 * 22736, sequence calculation, 3 * 23000, recombinant His-tagged enzyme, SDS-PAGE); 23000 Da (3 * 22736, sequence calculation, 3 * 23000, recombinant His-tagged enzyme, SDS-PAGE); 61000 Da (recombinant His-tagged enzyme, gel filtration)
pI: 8 (recombinant enzyme, isoelectric focusing); 8.22 (sequence calculation)
Stability: acetyl-CoA significantly enhances the stability of the purified recombinant protein and prevents precipitation over a course of 14 days
Cloning: gene wbpD, overexpression of the N-terminally His-tagged enzyme in strain CQW40
Purification: recombinant N-terminally His-tagged enzyme from strain CQW40 to over 95% purity by immobilized metal affinity chromatography
Names used: WbpD belongs to the hexapeptide acyltransferase superfamily of enzymes; UDP-2-acetamido-3-amino-2,3-dideoxy-D-glucuronic acid 3-N-acetyltransferase; UDP-D-Glc(2NAc3N)A 3-N-acetyltransferase; WbpD

Pluvinage, B.; de la Sierra-Gallay, I.L.; Martins, M.; Ragunathan, N.; Dupret, J.M.; Rodrigues-Lima, F. Crystallization and preliminary X-ray characterization of arylamine N-acetyltransferase C (BanatC) from Bacillus anthracis (2007), Acta Crystallogr. Sect. F, 63, 862-864.
Organisms: Bacillus anthracis
Substrates and products: acetyl-CoA + sulfamethoxazole -> ?
Variants: Y38F (whereas wild-type BanatC proves difficult to crystallize, the mutant displaying the same enzymatic characterisics as the wild-type is found to crystallize and to diffract)
Molecular weight: 34000 Da (determined by SDS-PAGE and Western Blot analysis)
Crystal structure: crystals diffract to 1.95 A resolution on a synchrotron source
Cloning: into the pET28a vector for expression in Escherichia coli BL21DE3 cells
Purification: using HIS-select nickel resin
Application: pharmacology (NATs play an important role in the detoxication and, or bioactivation of numerous drugs and xenobiotics)
Names used: arylamine N-acetyltransferase C; BanatC; N-hydroxyarylamine O-acetyltransferase; NAT

Pluvinage, B.; Li de la Sierra-Gallay, I.; Martins, M.; Ragunathan, N.; Dupret, J.; Rodrigues-Lima, F. Crystallization and preliminary x-ray characterization of arylamine N-acetyltransferase C (BanatC) from Bacillus anthracis (2007), Acta Crystallogr. Sect. F, F63, 862-864.
Organisms: Bacillus anthracis
Variants: Y38F (crystallization studies are carried out with mutant Y38F since it leads to a decreased proteolysis when recombinantly expressed in Escherichia coli and enzymatic properties are shown to be identical. Crystals belong to the tetragonal space group P4(1)2(1)2 or P4(3)2(1)2, with unit-cell parameters a = b = 53.70, c = 172.40 A, and diffract to 1.95 A resolution on a synchrotron source)
Molecular weight: 34000 Da (SDS-PAGE)
Crystal structure: crystallization of mutant Y183F is reported
Cloning: expressed in Escherichia coli
Names used: arylamine N-acetyltransferase C; BanatC

Atmane, N.; Dairou, J.; Flatters, D.; Martins, M.; Pluvinage, B.; Derreumaux, P.; Dupret, J.M.; Rodrigues-Lima, F. The conserved glycine/alanine residue of the active-site loop containing the putative acetylCoA-binding motif is essential for the overall structural integrity of Mesorhizobium loti arylamine N-acetyltransferase 1 (2007), Biochem. Biophys. Res. Commun., 361, 256-262.
Organisms: Mesorhizobium loti
Substrates and products: acetyl-CoA + 2-aminofluorene -> CoA + N-acetyl-2-aminofluorene; acetyl-CoA + p-aminosalicylate -> CoA + N-acetyl-p-aminosalicylate; acetyl-CoA + p-aminosalicylic acid -> CoA + N-acetyl-4-aminosalicylic acid
KM: 0.184 mM for p-Aminosalicylic acid (mutant G129A); 0.184 mM for PAS (mutant G129A); 0.216 mM for p-Aminosalicylic acid; 0.216 mM for PAS (wild-type); 0.447 mM for p-Aminosalicylic acid (mutant G129S); 0.447 mM for PAS (mutant G129S)
Specific activity: enzymatic activity of mutants G129I and G129P are very low and not accurately measurable; mutant G129I and G129P display only very low enzymatic activity which can not be measured accurately; 0.022 µmol/min/mg (mutant G129V); 0.023 µmol/min/mg (mutant G129V); 0.034 µmol/min/mg (mutant G129T); 4.152 µmol/min/mg (mutant G129S); 4.758 µmol/min/mg (mutant G129A); 5.078 µmol/min/mg (wild-type enzyme); 5.078 µmol/min/mg (wild-type)
Variants: G129A (final protein yield similar to wild-type: approximately 30 mg. Enzymatic activity: 4.758 micromol/min/mg, Km (mM): 0.184 (substrate: p-aminosalicylic acid)); G129A (mutation of the conserved glycine residue in the active-site P-loop); G129A (protein production similar to wild-type); G129I (mutation of the conserved glycine residue in the active-site P-loop); G129I (only low levels of protein production, NAT activity: 0.034 micromol/min/mg); G129I (only small amount of NAT protein, final protein yield: 0.75-0.5 mg of protein. Enzymatic activity: very low, not accurately measurable); G129P (mutation of the conserved glycine residue in the active-site P-loop); G129P (only low levels of protein production, NAT activity: 0.023 micromol/min/mg); G129P (only small amount of NAT protein, final protein yield: 0.75-0.5 mg of protein. Enzymatic activity: very low, not accurately measurable); G129S (final protein yield similar to wild-type: approximately 30 mg. Enzymatic activity: 4.152 micromol/min/mg, Km (mM): 0.447 (substrate: p-aminosalicylic acid)); G129S (mutation of the conserved glycine residue in the active-site P-loop); G129S (protein production similar to wild-type); G129T (mutation of the conserved glycine residue in the active-site P-loop); G129T (only low levels of protein production, NAT activity: 4.758 micromol/min/mg); G129T (only small amount of NAT protein, final protein yield: 0.75-0.5 mg of protein. Enzymatic activity: 0.034 micromol/min/mg); G129V (mutation of the conserved glycine residue in the active-site P-loop); G129V (only low levels of protein production, NAT activity: 4.152 micromol/min/mg); G129V (only small amount of NAT protein, final protein yield: 0.75-0.5 mg of protein. Enzymatic activity: 0.022 micromol/min/mg); it is shown that a small amino acid (such as Gly or Ala) at position 429 (start of the active-site P-loop) is important not only for maintaining the functions of the active-site P-loop but also for maintaining the overall structural integrity of NAT enzymes. Results suggest that in addition to its role in substrate binding and selectivity, the active-site P-loop plays a wider structural role in NAT enzymes; results show that amino acid 129, which is the start of the active-site P-loop, is important to be a small amino acid (such as Gly or Ala) not only for maintaining the functions of the active-site P-loop but also for maintaining the overall structural integrity of NAT enzymes. Results suggest that in addition to its role in substrate binding and selectivity, the active-site P-loop plays a wider structural role in NAT enzymes
Molecular weight: 34000 Da (determined by SDS-PAGE and Western Blot analysis)
Cloning: expressed as a His-tagged fusion protein; expressed in Escherichia as a His-tagged protein; into the pET28a vector for expression in Escherichia coli cells
Purification: using Ni-NTA chromatography. Protein yield: approximately 30 mg; using Ni2+-agarose
Application: pharmacology (arylamine N-acetyltransferases have a key role in the detoxication and metabolic activation of numerous xenobiotics, including therapeutic drugs and carcinogens)
Names used: arylamine N-acetyltransferase 1; MlNAT1; NAT; NAT1

Kawamura, A.; Westwood, I.; Wakefield, L.; Long, H.; Zhang, N.; Walters, K.; Redfield, C.; Sim, E. Mouse N-acetyltransferase type 2, the homologue of human N-acetyltransferase type 1 (2008), Biochem. Pharmacol., 75, 1550-1560.
Organisms: Mus musculus
Substrates and products: acetyl-CoA + 2-aminofluorene -> CoA + N-acetyl-2-aminofluorene (high specific activity); acetyl-CoA + 4-aminobenzoic acid -> CoA + N-acetyl-4-aminobenzoic acid (high specific activity); acetyl-CoA + 4-aminobenzoyl-L-glutamate -> CoA + N-acetyl-4-aminobenzoyl-L-glutamate; acetyl-CoA + 4-aminopyridine -> CoA + N-acetyl-4-aminopyridine; acetyl-CoA + 4-aminosalicylic acid -> CoA + N-acetyl-4-aminosalicylic acid (high specific activity); acetyl-CoA + 4-aminoveratrole -> CoA + N-acetyl-4-aminoveratrole; acetyl-CoA + 4-bromoaniline -> CoA + N-acetyl-4-bromoaniline; acetyl-CoA + 4-butoxyaniline -> CoA + N-acetyl-4-butoxyaniline; acetyl-CoA + 4-chloroaniline -> CoA + N-acetyl-4-chloroaniline; acetyl-CoA + 4-ethoxyaniline -> CoA + N-acetyl-4-ethoxyaniline; acetyl-CoA + 4-hexyloxyaniline -> CoA + N-acetyl-4-hexyloxyaniline; acetyl-CoA + 4-iodoaniline -> CoA + N-acetyl-4-iodoaniline; acetyl-CoA + 4-methoxyaniline -> CoA + N-acetyl-4-methoxyaniline; acetyl-CoA + 4-phenoxyaniline -> CoA + N-acetyl-4-phenoxyaniline; acetyl-CoA + 5-aminosalicylic acid -> CoA + N-acetyl-5-aminosalicylic acid (high specific activity); acetyl-CoA + aniline -> CoA + N-acetyl-aniline; acetyl-CoA + hydralazine -> CoA + N-acetyl-hydralazine (low specific activity); acetyl-CoA + isoniazid -> CoA + N-acetyl-isoniazid (low specific activity); acetyl-CoA + phenylhydrazine -> CoA + N-acetyl-phenylhydrazine (low specific activity); acetyl-CoA + procainamide -> CoA + N-acetyl- procainamide (low specific activity); acetyl-CoA + sulfamethazine -> CoA + N-acetyl-sulfamethazine (low specific activity); mouse Nat2 is very similar to human NAT1 in substrate specificity
Cofactors: acetyl-CoA
Inhibitors (-): 17-hydroxy-beta-estradiol; 17-hydroxy-progesterone; 4-hydroxy tamoxifen; alpha-zearalenol; androstenedione; beta-zearalenol; bisphenol A; diethylstilbestrol; estrone; genistein; pregnenolone; tamoxifen; testosterone; zearalenone
IC50: 0.045 mM for genistein; 0.05 mM for diethylstilbestrol; 0.055 mM for 17-hydroxy-beta-estradiol; 0.057 mM for tamoxifen; 0.065 mM for 4-OH tamoxifen; 0.07 mM for alpha-zearalenol; 0.1 mM for pregnenolone (value above 0.1 mM); 0.22 mM for zearalenone; 0.29 mM for bisphenol A; 0.37 mM for estrone; 0.45 mM for beta-zearalenol; 0.5 mM for testosterone (value above 0.5 mM); 0.5 mM for androstenedione (value above 0.5 mM); 0.5 mM for 17-hydroxy-progesterone (value above 0.5 mM)
Specific activity: 28 µmol/min/mg (thrombin cleaved fusion protein)
Molecular weight: 34000 Da (molecular weight of His-tagged fusion protein, determined by SDS-PAGE)
pH optimum: 8 (assay at)
Temperature optimum: 25 °C (assay at)
Cloning: expressed in Escherichia coli as a His-tagged fusion protein
Purification: using Ni-NTA chromatography
Names used: N-acetyltransferase type 2; NAT2

Pluvinage, B.; Dairou, J.; Possot, O.M.; Martins, M.; Fouet, A.; Dupret, J.M.; Rodrigues-Lima, F. Cloning and molecular characterization of three arylamine N-acetyltransferase genes from Bacillus anthracis: identification of unusual enzymatic properties and their contribution to sulfamethoxazole resistance (2007), Biochemistry, 46, 7069-7078.
Organisms: Bacillus anthracis
Protein: A0A0F7R932, Q81PT0, Q81R98 (A0A0F7R932: BanatA; Q81PT0: BanatB; Q81R98: BanatC)
Substrates and products: acetyl-CoA + 2-aminofluorene -> CoA + N-acetyl-2-aminofluorene; acetyl-CoA + 4-aminosalicylate -> CoA + N-acetyl-4-aminosalicylate; acetyl-CoA + 5-aminosalicylate -> CoA + N-acetyl-5-aminosalicylate; acetyl-CoA + hydralazine -> ?; acetyl-CoA + hydralazine -> CoA + N-acetyl-hydralazine; acetyl-CoA + sulfamethoxazole -> CoA + N-acetyl-sulfamethoxazole; acetyl-CoA + sulfamethoxazole -> ?
Cofactors: acetyl-CoA
KM: 0.084 mM for 2-Aminofluorene (apparent KM); 0.084 mM for 2-Aminofluorene (isoenzyme BanatB); 0.21 mM for 2-Aminofluorene (apparent KM); 0.21 mM for 2-Aminofluorene (isoenzyme BanatC); 0.228 mM for 5-Aminosalicylate (apparent KM); 0.228 mM for 5-Aminosalicylate (isoenzyme BanatC); 0.622 mM for 5-Aminosalicylate (apparent KM); 0.622 mM for 5-Aminosalicylate (isoenzyme BanatB); 0.662 mM for sulfamethoxazole (apparent KM); 0.662 mM for sulfamethoxazole (isoenzyme BanatC); 0.834 mM for 4-Aminosalicylate (apparent KM); 0.834 mM for 4-Aminosalicylate (isoenzyme BanatC); 0.849 mM for hydralazine (apparent KM); 0.849 mM for hydralazine (isoenzyme BanatB); 1.327 mM for hydralazine (apparent KM); 1.327 mM for hydralazine (isoenzyme BanatC)
Specific activity: BanatA is devoid of NAT or AcCoA/p-nitrophenyl acetate hydrolysis activities, suggesting that it may be a new bacterial NAT-like protein with unknown function; no activity with substrates: isoniazid, 4-aminobenzoic acid, isoenzyme BanatC; substrate: sulfamethoxazolea, 4-aminobenzoic, 4-aminosalicylate, isoniazid acid no activity detected; 0.168 µmol/min/mg; 0.168 µmol/min/mg (enzymatic activity detected in the absence of an arylamine substrate: BanatB, but not BanatC, displays AcCoA and /or p-nitrophenyl acetate hydrolysis activity in the absence of an arylamine substrate); 0.416 µmol/min/mg (substrate: sulfamethoxazole, isoenzyme BanatC); 0.416 µmol/min/mg (sulfamethoxazole); 0.603 µmol/min/mg (2-aminofluorene); 0.603 µmol/min/mg (substrate: 2-aminofluorenea); 0.969 µmol/min/mg (hydralazine); 0.969 µmol/min/mg (substrate: hydralazine); 1.36 µmol/min/mg (5-aminosalicylate); 1.36 µmol/min/mg (substrate: 5-aminosalicylate); 1.744 µmol/min/mg (hydralazine); 1.744 µmol/min/mg (substrate: hydralazine, isoenzyme BanatC); 3.109 µmol/min/mg (4-aminosalicylate); 3.109 µmol/min/mg (substrate: 4-aminosalicylate, isoenzyme BanatC); 3.679 µmol/min/mg (5-aminosalicylate); 3.679 µmol/min/mg (substrate: 5-aminosalicylate, isoenzyme BanatC); 5.852 µmol/min/mg (2-aminofluorene); 5.852 µmol/min/mg (substrate: 2-aminofluorene, isoenzyme BanatC)
Variants: C69A (BanatC inactive mutant, replacement of the catalytic cysteine residue); C69A (mutant devoid of NAT activity. Expression of the C69A mutant in Escherichia coli does not afford higher-than-normal resistance to sulfonamide antibiotic sulfamethoxazole in the recombinant bacteria); expression of BanatC in Escherichia coli affords higher-than-normal resistance to sulfonamide antibiotic sulfamethoxazole in the recombinant bacteria
Molecular weight: 27000 Da (His-tagged BanatA, determined by SDS-PAGE and Western blot analysis); 27000 Da (SDS-PAGE isoenzyme BanatA); 31000 Da (His-tagged BanatB, determined by SDS-PAGE and Western blot analysis); 31000 Da (SDS-PAGE isoenzyme BanatB); 34000 Da (His-tagged BanatC, determined by SDS-PAGE and Western blot analysis); 34000 Da (SDS-PAGE, isoenzyme BanatC)
pH optimum: 7.5 (assay at); 7.5 (activity assay)
Temperature optimum: 37 °C (assay at); 37 °C (activity assay)
Cloning: expressed in Escherichia coli as a His-tagged fusion protein; into the pET28a vector for expression in Escherichia coli BL21DE3 pLysS cells
Purification: using a HIS-Select nickel resin, CM Sephadex ion exchange chromatography; using HIS-select nickel resin and CM Sephadex ion exchange chromatography, in addition protein extracts from stationary phase cultures of Bacillus anthracis are preapred
Names used: arylamine N-acetyltransferase; BanatA; BanatB; BanatB (in contrast to BanatA or BanatC, BanatB also has acetyl-CoA and p-nitrophenyl acetate hydrolysis activity in the absence of arylamine substrates, indicating that it may act also as an AcCoA hydrolase); BanatC; NAT